Ligand: (+)-aceclidine
Type: synthetic organic

Targets:
M1 receptor [CHRM1] (agonist, full agonist; pEC50 5.4; human; PMID 8968358)
M2 receptor [CHRM2] (agonist, full agonist; pEC50 6.2-6.4; human; PMID 8968358, 17392404)
M3 receptor [CHRM3] (agonist, full agonist; pEC50 5.7; human; PMID 8968358)
M4 receptor [CHRM4] (agonist, full agonist; pEC50 5.4; human; PMID 8968358)
M5 receptor [CHRM5] (agonist, full agonist; pEC50 5.5; human; PMID 8968358)